A compound

## Reactions
  Transferrin[Fe(II)]2 <=> this compound + 2 Fe2+ (R04124)
  Transferrin[Fe(III)]2 <=> this compound + 2 Fe3+ (R04155)

## Pathways
  Porphyrin metabolism (map00860)

The compound described above: Apotransferrin
KEGG compound C05780

## Cross-references
  PubChem: 8075
